Pathway: lipoprotein biosynthesis (diacylglyceryl transfer)
Organism: Aromatoleum aromaticum (strain DSM 19018 / LMG 30748 / EbN1) (Azoarcus sp. (strain EbN1))

Class: Protein modification

Member: Phosphatidylglycerol--prolipoprotein diacylglyceryl transferase, gene lgt (AZOSEA09870), UniProt Q5P6E9, EC 2.5.1.145
  L-cysteinyl-[prolipoprotein] + a 1,2-diacyl-sn-glycero-3-phospho-(1'-sn-glycerol) = an S-1,2-diacyl-sn-glyceryl-L-cysteinyl-[prolipoprotein] + sn-glycerol 1-phosphate + H(+) [RHEA:56712]
  Location: Cell inner membrane; Multi-pass membrane protein
  Function: Catalyzes the transfer of the diacylglyceryl group from phosphatidylglycerol to the sulfhydryl group of the N-terminal cysteine of a prolipoprotein, the first step in the formation of mature lipoproteins.
  Evidence for the pathway: by sequence model
